Pyridoxine Metabolism in Saccharomyces cerevisiae S288C
Subsystem of iND750, a genome-scale metabolic model of Saccharomyces cerevisiae S288C. It holds 9 reactions and 2 genes.

1. O-Phospho-4-hydroxy-L-threonine:2-oxoglutarate aminotransferase, EC 2.6.1.52
   L-Glutamate + 2-Oxo-3-hydroxy-4-phosphobutanoate <-> 2-Oxoglutarate + O-Phospho-4-hydroxy-L-threonine  (cytosol)
   Genes: SER1

2. Pyridoxine kinase, EC 2.7.1.35
   ATP + Pyridoxine -> ADP + H+ + Pyridoxine 5'-phosphate  (cytosol)

3. Pyridoxine 5'-phosphate oxidase, EC 1.4.3.5
   O2 + Pyridoxine 5'-phosphate <-> Hydrogen peroxide + Pyridoxal 5'-phosphate  (cytosol)
   Genes: PDX3

4. Pyridoxine oxidase, EC 1.1.3.12, 1.4.3.5
   O2 + Pyridoxine <-> Hydrogen peroxide + Pyridoxal  (cytosol)
   Genes: PDX3

5. Pyridoxal kinase, EC 2.7.1.35
   ATP + Pyridoxal -> ADP + H+ + Pyridoxal 5'-phosphate  (cytosol)

6. Pyridoxal oxidase, EC 1.4.3.5
   2 H2O + Ammonium + 0.5 O2 + Pyridoxal <-> 2 Hydrogen peroxide + Pyridoxamine  (cytosol)
   Genes: PDX3

7. Pyridoxamine kinase, EC 2.7.1.35
   ATP + Pyridoxamine -> ADP + H+ + Pyridoxamine 5'-phosphate  (cytosol)

8. Hypothetical enyme, EC 3.1.3.74
   H2O + Pyridoxamine 5'-phosphate -> Phosphate + Pyridoxamine  (cytosol)

9. Pyridoxamine 5'-phosphate oxidase, EC 1.4.3.5
   H2O + O2 + Pyridoxamine 5'-phosphate -> Hydrogen peroxide + Ammonium + Pyridoxal 5'-phosphate  (cytosol)
   Genes: PDX3

Genes: SER1, PDX3